Category: Ceramide synthase
Organism: Homo sapiens
Source: scConnect, family

Members (6):
CERS1, CERS2, CERS3, CERS4, CERS5, CERS6